MIBiG BGC0003379: Valinophos, DHPPA-Val-Ala, DHPPA-Val-Met, DHPPA-Val-Gly and 12 more

Organism: Streptomyces durhamensis NRRL B-3309 (NCBI taxon 68194)
Biosynthetic class: other ( phosphonate)
Locus: OM863969.1, positions 1-9216. Evidence linking the locus to the compound: Correlation of genomic and metabolomic data [doi:10.1073/pnas.1500873112]; Knock-out studies [doi:10.1021/jacs.2c02854]; Enzymatic assays [doi:10.1021/jacs.2c02854]; Heterologous expression [doi:10.1021/jacs.2c02854]
Annotation: completeness complete, quality questionable.

Compounds
- Valinophos: C10H20NO7P, 297.0977 Da; SMILES OP(O)(C[C@H](O)COC([C@H](C(C)C)NC(C)=O)=O)=O; structure evidence: Mass spectrometry [doi:10.1021/jacs.2c02854, doi:10.1073/pnas.1500873112]; NMR [doi:10.1021/jacs.2c02854, doi:10.1073/pnas.1500873112]
- DHPPA-Val-Ala: C11H23N2O7P, 326.1243 Da; SMILES OP(O)(CC(O)COC([C@@H](C(C)C)NC([C@@H](N)C)=O)=O)=O; structure evidence: Mass spectrometry [doi:10.1021/jacs.2c02854]
- DHPPA-Val-Met: C13H27N2O7PS, 386.1277 Da; SMILES OP(O)(CC(O)COC([C@@H](C(C)C)NC([C@@H](N)CCSC)=O)=O)=O; structure evidence: Mass spectrometry [doi:10.1021/jacs.2c02854]
- DHPPA-Val-Gly: C10H21N2O7P, 317.1086 Da; SMILES OP(O)(CC(O)COC([C@@H](C(C)C)NC(CN)=O)=O)=O; structure evidence: Mass spectrometry [doi:10.1021/jacs.2c02854]
- DHPPA-Val-Val: C13H27N2O7P, 354.1556 Da; SMILES OP(O)(CC(O)COC([C@@H](C(C)C)NC([C@@H](N)C(C)C)=O)=O)=O; structure evidence: Mass spectrometry [doi:10.1021/jacs.2c02854]
- DHPPA-Val-Leu: C14H29N2O7P, 368.1712 Da; SMILES OP(O)(CC(O)COC([C@@H](C(C)C)NC([C@@H](N)CC(C)C)=O)=O)=O; structure evidence: Mass spectrometry [doi:10.1021/jacs.2c02854]
- DHPPA-Val-Ser: C11H23N2O8P, 342.1192 Da; SMILES OP(O)(CC(O)COC([C@@H](C(C)C)NC([C@@H](N)CO)=O)=O)=O; structure evidence: Mass spectrometry [doi:10.1021/jacs.2c02854]
- DHPPA-Val-Thr: C12H25N2O8P, 356.1349 Da; SMILES OP(O)(CC(O)COC([C@@H](C(C)C)NC([C@@H](N)[C@H](O)C)=O)=O)=O; structure evidence: Mass spectrometry [doi:10.1021/jacs.2c02854]
- DHPPA-Val-Lys: C14H30N3O7P, 383.1821 Da; SMILES OP(O)(CC(COC([C@H](NC([C@H](CCCCN)N)=O)C(C)C)=O)O)=O; structure evidence: Mass spectrometry [doi:10.1021/jacs.2c02854]
- DHPPA-Val-Asn: C12H24N3O8P, 369.1301 Da; SMILES OP(O)(CC(O)COC([C@@H](C(C)C)NC([C@@H](N)CC(N)=O)=O)=O)=O; structure evidence: Mass spectrometry [doi:10.1021/jacs.2c02854]
- DHPPA-Val-Gln: C13H26N3O8P, 383.1458 Da; SMILES OP(O)(CC(O)COC([C@@H](C(C)C)NC([C@@H](N)CCC(N)=O)=O)=O)=O; structure evidence: Mass spectrometry [doi:10.1021/jacs.2c02854]
- DHPPA-Val-Arg: C14H30N5O7P, 411.1883 Da; SMILES OP(O)(CC(COC([C@H](NC([C@H](CCCNC(N)=N)N)=O)C(C)C)=O)O)=O; structure evidence: Mass spectrometry [doi:10.1021/jacs.2c02854]
- DHPPA-Val-Ile: C14H29N2O7P, 372.1712 Da; SMILES OP(O)(CC(O)COC([C@@H](C(C)C)NC([C@@H](N)[C@@H](C)CC)=O)=O)=O; structure evidence: Mass spectrometry [doi:10.1021/jacs.2c02854]
- DHPPA-Val-Phe: C17H27N2O7P, 402.1556 Da; SMILES OP(O)(CC(O)COC([C@@H](C(C)C)NC([C@@H](N)CC1=CC=CC=C1)=O)=O)=O; structure evidence: Mass spectrometry [doi:10.1021/jacs.2c02854]
- DHPPA-Val-Trp: C19H28N3O7P, 441.1665 Da; SMILES OP(O)(CC(O)COC([C@@H](C(C)C)NC([C@H](N)CC1=CNC2=CC=CC=C12)=O)=O)=O; structure evidence: Mass spectrometry [doi:10.1021/jacs.2c02854]
- DHPPA-Val-His: C14H25N4O7P, 392.1461 Da; SMILES OP(O)(CC(O)COC([C@@H](C(C)C)NC([C@@H](N)CC1=CNC=N1)=O)=O)=O; structure evidence: Mass spectrometry [doi:10.1021/jacs.2c02854]

Annotated genes
- vlpA (URS64314.1): Phosphoenolpyruvate mutase (PepM)
- vlpB (URS64316.1): Dehydrogenase
- vlpE (URS64319.1): Phosphonolactaldehyde reductase
- vlpT (URS64315.1): MFS Transporter
- vlpC (URS64317.1):  Phosphonolactate-phosphate reductase
- vlpD (URS64318.1): Phosphonolactate kinase
- vlpG (URS64321.1): ATP-Grasp ligase
- vlpF (URS64320.1): ATP-grasp ligase

Enzyme order: vlpA->vlpB->vlpD->vlpC->vlpE->vlpG => Valinophos (OP(O)(CC(O)COC([C@@H](C(C)C)NC(C)=O)=O)=O) [doi:10.1021/jacs.2c02854]
Enzyme order: vlpA->vlpB->vlpD->vlpC->vlpE->vlpG->vlpF => DHPPA-Val-Ala (OP(O)(CC(O)COC([C@@H](C(C)C)NC([C@@H](N)C)=O)=O)=O) [doi:10.1021/jacs.2c02854]
Enzyme order: vlpA->vlpB->vlpD->vlpC->vlpE->vlpG->vlpF => DHPPA-Val-Met (OP(O)(CC(O)COC([C@@H](C(C)C)NC([C@@H](N)CCSC)=O)=O)=O) [doi:10.1021/jacs.2c02854]
Enzyme order: vlpA->vlpB->vlpD->vlpC->vlpE->vlpG->vlpF => DHPPA-Val-Gly (OP(O)(CC(O)COC([C@@H](C(C)C)NC(CN)=O)=O)=O) [doi:10.1021/jacs.2c02854]
Enzyme order: vlpA->vlpB->vlpD->vlpC->vlpE->vlpG->vlpF => DHPPA-Val-Val (OP(O)(CC(O)COC([C@@H](C(C)C)NC([C@@H](N)C(C)C)=O)=O)=O) [doi:10.1021/jacs.2c02854]
Enzyme order: vlpA->vlpB->vlpD->vlpC->vlpE->vlpG->vlpF => DHPPA-Val-Leu (OP(O)(CC(O)COC([C@@H](C(C)C)NC([C@@H](N)CC(C)C)=O)=O)=O) [doi:10.1021/jacs.2c02854]
Enzyme order: vlpA->vlpB->vlpD->vlpC->vlpE->vlpG->vlpF => DHPPA-Val-Ser (OP(O)(CC(O)COC([C@@H](C(C)C)NC([C@@H](N)CO)=O)=O)=O) [doi:10.1021/jacs.2c02854]
Enzyme order: vlpA->vlpB->vlpD->vlpC->vlpE->vlpG->vlpF => DHPPA-Val-Thr (OP(O)(CC(O)COC([C@@H](C(C)C)NC([C@@H](N)[C@H](O)C)=O)=O)=O) [doi:10.1021/jacs.2c02854]
Enzyme order: vlpA->vlpB->vlpD->vlpC->vlpE->vlpG->vlpF => DHPPA-Val-Lys (OP(O)(CC(COC([C@H](NC([C@H](CCCCN)N)=O)C(C)C)=O)O)=O) [doi:10.1021/jacs.2c02854]
Enzyme order: vlpA->vlpB->vlpD->vlpC->vlpE->vlpG->vlpF => DHPPA-Val-Asn (OP(O)(CC(O)COC([C@@H](C(C)C)NC([C@@H](N)CC(N)=O)=O)=O)=O) [doi:10.1021/jacs.2c02854]
Enzyme order: vlpA->vlpB->vlpD->vlpC->vlpE->vlpG->vlpF => DHPPA-Val-Gln (OP(O)(CC(O)COC([C@@H](C(C)C)NC([C@@H](N)CCC(N)=O)=O)=O)=O) [doi:10.1021/jacs.2c02854]
Enzyme order: vlpA->vlpB->vlpD->vlpC->vlpE->vlpG->vlpF => DHPPA-Val-Ile (OP(O)(CC(O)COC([C@@H](C(C)C)NC([C@@H](N)[C@@H](C)CC)=O)=O)=O) [doi:10.1021/jacs.2c02854]
Enzyme order: vlpA->vlpB->vlpD->vlpC->vlpE->vlpG->vlpF => DHPPA-Val-Phe (OP(O)(CC(O)COC([C@@H](C(C)C)NC([C@@H](N)CC1=CC=CC=C1)=O)=O)=O) [doi:10.1021/jacs.2c02854]
Enzyme order: vlpA->vlpB->vlpD->vlpC->vlpE->vlpG->vlpF => DHPPA-Val-Trp (OP(O)(CC(O)COC([C@@H](C(C)C)NC([C@H](N)CC1=CNC2=CC=CC=C12)=O)=O)=O) [doi:10.1021/jacs.2c02854]
Enzyme order: vlpA->vlpB->vlpD->vlpC->vlpE->vlpG->vlpF => DHPPA-Val-His (OP(O)(CC(O)COC([C@@H](C(C)C)NC([C@@H](N)CC1=CNC=N1)=O)=O)=O) [doi:10.1021/jacs.2c02854]
Enzyme order: vlpA->vlpB->vlpD->vlpC->vlpE->vlpG->vlpF => DHPPA-Val-Arg (OP(O)(CC(COC([C@H](NC([C@H](CCCNC(N)=N)N)=O)C(C)C)=O)O)=O) [doi:10.1021/jacs.2c02854]

References: doi:10.1073/pnas.1500873112, doi:10.1021/jacs.2c02854